Text mining of the figure suggests these Homo sapiens genes: PTH1R, FGF18, FGFR3, NPR2, CNP, STAT1, MEF2C, MEF2D, RUNX2, CCND1, HDAC4, SIK3, IHH

Caption: Regulatory pathways downstream of BMP, Fgf18, CNP, Ihh or PTHrP signaling control chondrocyte proliferation and hypertrophy. (A) Summary of how various transcriptional regulators and signaling pathways regulate chondrocyte proliferation and hypertrophy. (B) PTHrP signals repress chondrocyte hypertrophy via the PKA-induced dephosphorylation of phospho-S246 on Hdac4 by PP2A. This dephosphorylation event enhances the nuclear localization of Hdac4 and thereby inhibits Mef2 function. See text for details. BMP, bone morphogenetic protein; CNP, C-type natriuretic peptide; Fgf18, fibroblast growth factor 18; Hdac4, histone deacetylase 4; MAPK, mitogen-activated protein kinase; Npr2, natriuretic peptide receptor 2; PKA, protein kinase A; PP2A, protein phosphatase 2A; Pth1r, parathyroid hormone 1 receptor; PTHrP, parathyroid hormone-related protein; Sik1, salt-inducible kinase 1.
Paper: A pathway to bone: signaling molecules and transcription factors involved in chondrocyte development and maturation. Elena Kozhemyakina, et al. Development. 2015 Mar 1;142(5):817-831. PMC4352987, Fig. 5
Pathway figure: Regulatory pathways downstream of BMP, Fgf18, CNP, Ihh or PTHrP signaling control chondrocyte proliferation and hypertrophy
